TreR regulon
Streptococcus pneumoniae TIGR4, RegPrecise 3

Biological process: Trehalose utilization
Effector: Trehalose-6-phosphate
Regulator family: GntR/Others
Regulator locus tag: SP_1885
Regulog: TreR - Streptococcaceae
Regulator type: Transcription factor
Regulation mode: repressor
Size: 3 genes in 2 operons
Method: comparative genomics reconstruction; positions are relative to the first gene's start codon

Regulated operons:
Operon treR
  Site: CAAACTTGTCTGCAACTTGT at -124 (score 5.8)
  treR (SP_1885): Trehalose utilization transcriptional regulator TreR, GntR family
Operon treP-treA
  Site: ACAAGTTGCAGACAAGTTTG at -80 (score 5.8)
  treP (SP_1884): Trehalose-specific PTS system, EIIABC component (EC 2.7.1.69)
  treA (SP_1883): Trehalose-6-phosphate hydrolase (EC 3.2.1.93)
